Pathway: malonyl-CoA biosynthesis
Organism: Thiobacillus denitrificans (strain ATCC 25259 / T1)

Class: Lipid metabolism

Sub-pathway: malonyl-CoA from acetyl-CoA
Step 1 of 1: Acetyl-coenzyme A carboxylase carboxyl transferase subunit alpha, gene accA (Tbd_0588), UniProt Q3SL76, EC 2.1.3.15
  N(6)-carboxybiotinyl-L-lysyl-[protein] + acetyl-CoA = N(6)-biotinyl-L-lysyl-[protein] + malonyl-CoA [RHEA:54728]
  Location: Cytoplasm
  Function: Component of the acetyl coenzyme A carboxylase (ACC) complex. First, biotin carboxylase catalyzes the carboxylation of biotin on its carrier protein (BCCP) and then the CO(2) group is transferred by the carboxyltransferase to acetyl-CoA to form malonyl-CoA.
  Evidence for the pathway: by sequence model
